IL-17 signaling pathway
Bos taurus pathway, WikiPathways WP3176
This pathway was inferred from Homo sapiens pathway WP2112 with a 87.0% conversion rate.
Classified as: cytokine mediated signaling pathway

Interleukin 17 is a family of cytokines that acts as potent mediators in delayed-type reactions by increasing chemokine production in various tissues to recruit monocytes and neutrophils to the site of inflammation, similar to Interferon gamma. IL-17 is produced by T-helper cells and is induced by IL-23 which results in destructive tissue damage in delayed-type reactions. Interleukin 17 as a family functions as proinflammatory cytokines that responds to the invasion of the immune system by extracellular pathogens. Interleukin 17 acts synergistically with tumor necrosis factor and interleukin-1.

Interactions (the order is not curated; it follows the arrows of the diagram):
1. IL17 (IL17A) binds IL17RA
2. IL17C binds IL17RE
3. IL17F binds IL17RA
4. IL17B binds IL17RB
5. IL25 binds IL17RB
6. IL17RC binds IL17RA
7. TRAF3IP2 -> TRAF6
8. TRAF3IP2 -> mRNA STABILITY (dashed line)
9. TRAF6 -> MAP3K7
10. TRAF6 -> IKBKG (dashed line)
11. TRAF6 -> (MAPK1, MAPK3) (dashed line)
12. TRAF6 -> MAPK1 (dashed line)
13. MAP3K7 catalyses MAP3K14
14. MAP3K7 -> IKBKB (dashed line)
15. MAP3K14 -> CEBPB [nucleus] (dashed line)
16. MAP3K14 -> (RELA, NFKB1) (dashed line)
17. (RELA, NFKB1) is linked to INFLAMMATORY FACTORS
18. (RELA, NFKB1) -> HOST DEFENSE GENES (dashed line)
19. IKBKB -> IKBKG (dashed line)
20. IKBKB -> NFKBIB (dashed line)
21. NFKBIB -| (RELA, NFKB1)
22. (MAPK1, MAPK3) -> INFLAMMATORY FACTORS (dashed line)
23. (MAPK1, MAPK3) -> SP1 [nucleus] (dashed line)
24. (MAPK1, MAPK3) -> CEBPB [nucleus] (dashed line)
25. (MAPK1, MAPK3) -> (RELA, NFKB1) (dashed line)
26. MAPK1 -> CEBPB [nucleus] (dashed line)
27. (JAK2, JAK1) -> PI3K (dashed line)
28. (JAK2, JAK1) -> STAT3 [nucleus] (dashed line)
29. PI3K -> AKT1 (dashed line)
30. AKT1 -> GSK3B (dashed line)
31. STAT3 [nucleus] is linked to INFLAMMATORY FACTORS
32. STAT3 [nucleus] -> HOST DEFENSE GENES (dashed line)
33. (MAP3K7, TRAF6, TRAF3IP2) -> (NFKB1, RELA) (dashed line)
34. (MAP3K7, TRAF6, TRAF3IP2) -> MAPK (dashed line)
35. MAPK -> TH2 CYTOKINES (dashed line)
36. NFkB (NFKB1, RELA) -> TH2 CYTOKINES (dashed line)
37. NFKB1 [nucleus] binds RELA [nucleus]

Also drawn, without a connecting line: IL17D; IL17RD; TRAF3; MAPK3; CEBPD [nucleus]

Genes and proteins (31): TRAF6, IL17RD, IKBKG, MAPK1, RELA, GSK3B, SP1, NFKB1, IL17RE, IL17A, AKT1, IL17F, TRAF3IP2, JAK2, IKBKB, IL17D, STAT3, NFKBIB, IL17C, IL25, IL17RC, MAP3K7, CEBPB, IL17RA, IL17RB, MAP3K14, IL17B, CEBPD, JAK1, TRAF3, MAPK3